i antigen and I antigen biosynthesis

Organisms with evidence: Homo sapiens, Helicobacter pylori 26695
Source: MetaCyc
The source copy stores no step order; order and directions below are inferred from shared metabolites.

Identifier: PWY-7837
Pathway class: Protein Glycosylation
Part of: terminal O-glycans residues modification (via type 2 precursor disaccharide)
Expected taxonomic range: Eukaryota

Steps:
1. UDP-α-D-galactose + an N-acetyl-β-D-glucosaminyl-R => a type 2 histo-blood group antigen precursor disaccharide + H+ + UDP (EC 2.4.1.38; 2.4.1.38-RXN)
   enzyme: β-N-acetylglucosaminylglycopeptide β-1,4-galactosyltransferase [Homo sapiens], encoded by B4GALT2 (O60909), B4GALT3 (O60512), B4GALT1 (P15291); located in membrane, Golgi apparatus
   enzyme: β-N-acetylglucosaminylglycopeptide β-1,4-galactosyltransferase [Helicobacter pylori], encoded by HpgalT (O25500)
2. UDP-N-acetyl-α-D-glucosamine + a type 2 histo-blood group antigen precursor disaccharide => an N-acetyl-β-D-glucosaminyl-(1,3)-β-D-galactosyl-(1,4)-N-acetyl-β-D-glucosaminyl-R + H+ + UDP (EC 2.4.1.149; 2.4.1.149-RXN)
   enzyme: type 2 precursor disaccharide β-1,3-galactosyltransferase [Homo sapiens], encoded by B3GNT2 (Q9NY97); cofactors: Mn2+; located in membrane, Golgi apparatus
3. UDP-α-D-galactose + an N-acetyl-β-D-glucosaminyl-(1,3)-β-D-galactosyl-(1,4)-N-acetyl-β-D-glucosaminyl-R => an i antigen + H+ + UDP (EC 2.4.1.38; RXN-15276)
   enzyme: β-N-acetylglucosaminylglycopeptide β-1,4-galactosyltransferase [Homo sapiens], encoded by B4GALT1 (P15291); located in membrane, Golgi apparatus
4. UDP-N-acetyl-α-D-glucosamine + an i antigen => a β-D-Gal-(1→4)-β-D-GlcNAc-(1→3)-[β-D-GlcNAc-(1→6)]-β-D-Gal-(1→4)-β-D-GlcNAc-R + UDP + H+ (EC 2.4.1.150; 2.4.1.150-RXN)
   enzyme: N-acetyllactosaminide β-1,6-N-acetylglucosaminyl-transferase [Homo sapiens], encoded by GCNT3 (O95395); located in membrane
   enzyme: N-acetyllactosaminide β-1,6-N-acetylglucosaminyl-transferase [Homo sapiens], encoded by GCNT2 (Q8N0V5); located in membrane, Golgi apparatus
5. UDP-α-D-galactose + a β-D-Gal-(1→4)-β-D-GlcNAc-(1→3)-[β-D-GlcNAc-(1→6)]-β-D-Gal-(1→4)-β-D-GlcNAc-R => an I antigen + H+ + UDP (EC 2.4.1.38; RXN-15278)
   enzyme: β-N-acetylglucosaminylglycopeptide β-1,4-galactosyltransferase [Homo sapiens], encoded by B4GALT1 (P15291); located in membrane, Golgi apparatus
6. UDP-N-acetyl-α-D-glucosamine + an N-acetyl-β-D-glucosaminyl-(1,3)-β-D-galactosyl-(1,4)-N-acetyl-β-D-glucosaminyl-R => a beta-D-GlcNAc-(1->3)-[beta-D-GlcNAc-(1->6)]-beta-D-Gal-(1->4)-beta-D-GlcNAc-R + UDP + H+ (EC 2.4.1.386; RXN-22624)
   no enzyme is linked to this step in the database
   follows step 2

Genes (7): B4GALT2, HpgalT, B4GALT3, B4GALT1, B3GNT2, GCNT3, GCNT2
